Relations of Homo sapiens GLI1 in Comparative Toxicogenomics Database, through Pathway Commons
This database curates links between chemicals and genes. Its gene-to-gene pairs are inferred by rule, often only because both genes are linked to the same chemical, so the cited papers may not show a direct effect.

GLI1 controls expression of BCL2 [PMID 22087285]; CCND1 [PMID 25386960]; FAS [PMID 22087285]; MYC [PMID 25386960]; PDGFRA [PMID 22087285]; TNFRSF10A [PMID 22087285]; TNFRSF10B [PMID 22087285].
GLI1 has its expression controlled by AGT; BDNF [PMID 33713149]; DUXAP10 [PMID 34373904]; FGF8 [PMID 17085092]; GDNF [PMID 33713149]; GLI2 [PMID 9636069, 10075717, 11748151, 12361967, 12435627, 14723851 and 6 more]; GSK3B [PMID 28720477]; HHIP [PMID 18559595]; MEG3 [PMID 34608745]; NOTCH2 [PMID 21169257]; SHH [PMID 17085092, 33070227]; TGFB1 [PMID 30165855]; TGFB3 [PMID 33713149].
GLI1 is affected by 17beta-estradiol [PMID 20434536, 30165855]; 3',5'-cyclic AMP [PMID 33713149]; 4,4'-sulfonyldiphenol [PMID 27685785]; 5-fluorouracil [PMID 18776995]; Arsenic [PMID 28615018]; Arsenic Trioxide [PMID 23861973, 24094913, 25945059, 30983542]; CGP 52608 [PMID 28238834]; Cyclopamine [PMID 20032413, 20395211, 20434536, 31642701]; DDE [PMID 25386960]; Glucose [PMID 33992720]; L-ascorbic acid [PMID 33713149]; LY294002 [PMID 25945059]; N(alpha)-methyl-L-tryptophan [PMID 31054353]; Resveratrol [PMID 22301921, 22397755, 23557933, 25069516]; Salinomycin [PMID 25499043, 30273566]; acrylamide [PMID 32763439]; aflatoxin B1 [PMID 22100608, 27153756, 28965971]; all-trans-retinoic acid [PMID 17085092]; aspartame [PMID 33992720]; benzo[a]pyrene [PMID 27901495]; bisphenol A [PMID 25181051, 27685785, 29307715, 33296240]; cadmium atom [PMID 34373904]; cadmium dichloride [PMID 12634122]; captopril [PMID 31181250]; cisplatin [PMID 27392435].
GLI1 is affected by clothianidin [PMID 31626844]; colforsin daropate hydrochloride [PMID 30983542]; copper(II) sulfate [PMID 19549813]; cyclosporin A [PMID 27989131]; dichromium trioxide [PMID 12634122]; embelin [PMID 24694877]; ethylparaben [PMID 37690743]; goralatide [PMID 31181250]; ipriflavone [PMID 20434536]; iron dichloride [PMID 35984750]; lead diacetate [PMID 12634122]; lipopolysaccharide [PMID 25069516]; melittin [PMID 26189965]; perfluorohexanesulfonic acid [PMID 25812627]; perfluorononanoic acid [PMID 25812627]; perfluorooctane-1-sulfonic acid [PMID 25812627]; perfluorooctanoic acid [PMID 25812627]; piperonyl butoxide [PMID 31642701]; quercetin [PMID 33070227]; quinacrine [PMID 28720477]; silicon dioxide [PMID 23806026, 25895662]; sodium arsenite [PMID 12634122, 34032870]; tofacitinib [PMID 25487280]; tolnaftate [PMID 20434536]; triptonide [PMID 30610878].
GLI1 is affected by valproic acid [PMID 19101580].
GLI1 is in a complex with HES1; RORA.